Text mining of the figure suggests these Homo sapiens genes: VEGFA, VCAM1, IGF1, MTOR

Caption: Schematic drawing of melanoma hallmarks critically depending on the hypoxic state that accompanies the growth of the tumor mass, i.e., invasion and metastasis, neoangiogenesis, and reprogramming energy metabolism (upper part): the increase in tumor mass causes a decrease of oxygen availability and upregulation of proangiogenic (VEGF-A) and prometastatic (MMPs) factors, under the stimulation, among others, of the PI3K/AKT pathway. This response, leading to pathological angiogenesis and metastatic spreading, is crucial for the tumor to overcome hypoxia. However, the new blood vessels show a chaotic and tortuous structure. Moreover, cancer cells modify their metabolism and use glycolysis even under aerobic conditions (“Warburg effect”), with consequent increased production of lactate and acidification of the tumor microenvironment. Effects of physical activity on melanoma invasion and metastasis, neoangiogenesis, and reprogramming energy metabolism (lower part): an altered expression of soluble factors responsible for vascular remodeling, i.e., NFAT and TSP-1, was observed by means of in vitro experimental conditions that mimic the increase in blood flow observed in vivo in association with physical exercise. Moreover, upregulation of VCAM-1 in endothelial cells and a significant vessel normalization were observed in vivo in the tumor-associated vasculature of melanoma murine models performing treadmill exercise, compared to sedentary control animals. The consequent reduced invasiveness limits metastatic spreading. Melanoma metastasis also seems to be hampered by mTOR mediated protective metabolic changes induced by physical activity, like an increase in glucose metabolism, as evidenced both in animals and in humans. Abbreviations. Glut: glucose transporter; IGF-1: insulin-like growth factor-1; NFAT: nuclear factor of activated T cells; MMPs: matrix metalloproteinases; TME: tumor microenvironment; TSP-1: thrombospondin-1; VCAM-1: vascular cell adhesion molecule-1; VEGF-A: vascular endothelial growth factor A; VEGFR-1: vascular endothelial growth factor receptor 1.
Paper: Impact of Physical Exercise on Melanoma Hallmarks: Current Status of Preclinical and Clinical Research. Claudia Ceci, et al. J Cancer. 2024;15(1):1-19. PMC10751671, F1
Pathway figure: Impact of Physical Exercise on Melanoma Hallmarks: Current Status of Preclinical and Clinical Research
